MNXR199479: reaction in the MetaNetX namespace

Reaction: GMP (MNXM1101285) + an alpha-D-Man-(1->3)-alpha-D-Man-(1->3)-[alpha-D-Man-6P-]-alpha-D-Man-(1->2)-alpha-D-Man-(1->2)-alpha-D-Man-3-O-(Ser/Thr)-[protein] (MNXM1562980) + H(+) (MNXM1) = GDP-alpha-D-mannose (MNXM1104188) + an alpha-D-Man-(1->3)-alpha-D-Man-(1->3)-alpha-D-Man-(1->2)-alpha-D-Man-(1->2)-alpha-D-Man-3-O-(Ser/Thr)-[protein] (MNXM743926)
Mass and charge balanced.
EC numbers: 2.4.1

The same reaction in each source database:
- MetaCyc RXN-22694: GDP-alpha-D-mannose + an alpha-D-Man-(1->3)-alpha-D-Man-(1->3)-alpha-D-Man-(1->2)-alpha-D-Man-(1->2)-alpha-D-Man-3-O-(Ser/Thr)-[protein] => an alpha-D-Man-(1->3)-alpha-D-Man-(1->3)-[alpha-D-Man-6P-]-alpha-D-Man-(1->2)-alpha-D-Man-(1->2)-alpha-D-Man-3-O-(Ser/Thr)-[protein] + GMP + H+
